CTP biosynthesis via de novo pathway in Chloroherpeton thalassium (strain ATCC 35110 / GB-78)

Class: Pyrimidine metabolism

Sub-pathway: CTP from UDP
Step 2 of 2: CTP synthase, gene pyrG (Ctha_0764), UniProt B3QWC0, EC 6.3.4.2
  UTP + L-glutamine + ATP + H2O = CTP + L-glutamate + ADP + phosphate + 2 H(+) [RHEA:26426]
  L-glutamine + H2O = L-glutamate + NH4(+) [RHEA:15889]
  UTP + NH4(+) + ATP = CTP + ADP + phosphate + 2 H(+) [RHEA:16597]
  Regulation: Allosterically activated by GTP, when glutamine is the substrate; GTP has no effect on the reaction when ammonia is the substrate. The allosteric effector GTP functions by stabilizing the protein conformation that binds the tetrahedral intermediate(s) formed during glutamine hydrolysis. Inhibited by the product CTP, via allosteric rather than competitive inhibition.
  Function: Catalyzes the ATP-dependent amination of UTP to CTP with either L-glutamine or ammonia as the source of nitrogen. Regulates intracellular CTP levels through interactions with the four ribonucleotide triphosphates.
  Evidence for the pathway: by sequence model
